BRMS1 (breast cancer metastasis suppressor 1)
Signalling relations curated in SPIKE. Organism: Homo sapiens.

- Member of: SIN3A complex (complex)
- Interacts with: HDAC3 (Y2H) [PMID 17145710]; GOLGB1 (IP) [PMID 16169070]; NMI (Y2H) [PMID 17145710]; HDAC2 (Y2H) [PMID 17145710]; HDAC1 (Y2H) [PMID 17145710]; HDAC5 (Y2H) [PMID 17145710]; HDAC6 (Y2H) [PMID 17145710]; TAF1 (Y2H) [PMID 17145710]; HDAC4 (Y2H) [PMID 17145710]; DNAJB6 (Y2H) [PMID 17145710]; LRIF1 (Y2H) [PMID 16169070]; SMARCE1 (Y2H) [PMID 17145710]; SMTN (Y2H) [PMID 17145710]; SUDS3 (Y2H) [PMID 17145710]; ARID4A (Y2H) [PMID 17145710]; RIF1 (Y2H) [PMID 17145710]; EEF1A1 (IP) [PMID 16169070]; CCR5 (Y2H) [PMID 17145710]; HSPA8 (Y2H) [PMID 17145710]; HSP90AA1 (Y2H) [PMID 17145710]; KPNA5 (Y2H) [PMID 17145710]